Curated chemical-gene interactions, Comparative Toxicogenomics Database
Organism: Platichthys flesus

Interactions in context:
- [Herbicides co-treated with the compound co-treated with mecoprop co-treated with acetochlor co-treated with 2,4-Dichlorophenoxyacetic Acid] results in increased expression of A2M mRNA (PMID 20566314)
- [Herbicides co-treated with the compound] results in increased expression of A2M mRNA (PMID 20566314)
- [Herbicides co-treated with the compound] results in increased expression of ABCF1 mRNA (PMID 20566314)
- [Herbicides co-treated with the compound] results in decreased expression of ACSL6 mRNA (PMID 20566314)
- [Herbicides co-treated with the compound co-treated with mecoprop co-treated with acetochlor co-treated with 2,4-Dichlorophenoxyacetic Acid] results in increased expression of ACTG1 mRNA (PMID 20566314)
- [Herbicides co-treated with the compound] results in decreased expression of AGXT2 mRNA (PMID 20566314)
- [Herbicides co-treated with the compound co-treated with mecoprop co-treated with acetochlor co-treated with 2,4-Dichlorophenoxyacetic Acid] results in decreased expression of AHSG mRNA (PMID 20566314)
- [Herbicides co-treated with the compound] results in decreased expression of ALDH2 mRNA (PMID 20566314)
- [Herbicides co-treated with the compound] results in decreased expression of ALDOB mRNA (PMID 20566314)
- [Herbicides co-treated with the compound] results in decreased expression of AMBP mRNA (PMID 20566314)
- [Herbicides co-treated with the compound co-treated with mecoprop co-treated with acetochlor co-treated with 2,4-Dichlorophenoxyacetic Acid] results in decreased expression of ANTIPROT1 mRNA (PMID 20566314)
- [Herbicides co-treated with the compound co-treated with mecoprop co-treated with acetochlor co-treated with 2,4-Dichlorophenoxyacetic Acid] results in decreased expression of APOB mRNA (PMID 20566314)
- [Herbicides co-treated with the compound] results in decreased expression of APOB mRNA (PMID 20566314)
- [Herbicides co-treated with the compound co-treated with mecoprop co-treated with acetochlor co-treated with 2,4-Dichlorophenoxyacetic Acid] results in decreased expression of APOC1 mRNA (PMID 20566314)
- [Herbicides co-treated with the compound] results in decreased expression of APOC1 mRNA (PMID 20566314)
- [Herbicides co-treated with the compound] results in decreased expression of APOC2 mRNA (PMID 20566314)
- [Herbicides co-treated with the compound co-treated with mecoprop co-treated with acetochlor co-treated with 2,4-Dichlorophenoxyacetic Acid] results in increased expression of APOEA mRNA (PMID 20566314)
- [Herbicides co-treated with the compound] results in decreased expression of APOEA mRNA (PMID 20566314)
- [Herbicides co-treated with the compound co-treated with mecoprop co-treated with acetochlor co-treated with 2,4-Dichlorophenoxyacetic Acid] results in increased expression of APOH mRNA (PMID 20566314)
- [Herbicides co-treated with the compound] results in increased expression of APOH mRNA (PMID 20566314)
- [Herbicides co-treated with the compound co-treated with mecoprop co-treated with acetochlor co-treated with 2,4-Dichlorophenoxyacetic Acid] results in increased expression of ASPDH mRNA (PMID 20566314)
- [Herbicides co-treated with the compound] results in decreased expression of ASPDH mRNA (PMID 20566314)
- [Herbicides co-treated with the compound] results in increased expression of ATP5F1D mRNA (PMID 20566314)
- [Herbicides co-treated with the compound co-treated with mecoprop co-treated with acetochlor co-treated with 2,4-Dichlorophenoxyacetic Acid] results in decreased expression of ATP5MC3 mRNA (PMID 20566314)
- [Herbicides co-treated with the compound] results in increased expression of ATP5PF mRNA (PMID 20566314)
- [Herbicides co-treated with the compound] results in decreased expression of BADH mRNA (PMID 20566314)
- [Herbicides co-treated with the compound co-treated with mecoprop co-treated with acetochlor co-treated with 2,4-Dichlorophenoxyacetic Acid] results in decreased expression of BHMT mRNA (PMID 20566314)
- [Herbicides co-treated with the compound] results in decreased expression of BHMT mRNA (PMID 20566314)
- [Herbicides co-treated with the compound co-treated with mecoprop co-treated with acetochlor co-treated with 2,4-Dichlorophenoxyacetic Acid] results in increased expression of C1R mRNA (PMID 20566314)
- [Herbicides co-treated with the compound] results in decreased expression of C9 mRNA (PMID 20566314)
- [Herbicides co-treated with the compound] results in decreased expression of CBS mRNA (PMID 20566314)
- [Herbicides co-treated with the compound co-treated with mecoprop co-treated with acetochlor co-treated with 2,4-Dichlorophenoxyacetic Acid] results in increased expression of CHT10 mRNA (PMID 20566314)
- [Herbicides co-treated with the compound co-treated with mecoprop co-treated with acetochlor co-treated with 2,4-Dichlorophenoxyacetic Acid] results in decreased expression of CORO2A mRNA (PMID 20566314)
- [Herbicides co-treated with the compound] results in decreased expression of COX4I2 mRNA (PMID 20566314)
- [Herbicides co-treated with the compound] results in decreased expression of COX6B1 mRNA (PMID 20566314)
- [Herbicides co-treated with the compound co-treated with mecoprop co-treated with acetochlor co-treated with 2,4-Dichlorophenoxyacetic Acid] results in increased expression of COX7C mRNA (PMID 20566314)
- [Herbicides co-treated with the compound] results in increased expression of CP mRNA (PMID 20566314)
- [Herbicides co-treated with the compound co-treated with mecoprop co-treated with acetochlor co-treated with 2,4-Dichlorophenoxyacetic Acid] results in decreased expression of CYP2K5 mRNA (PMID 20566314)
- [Herbicides co-treated with the compound] results in decreased expression of CYP2K5 mRNA (PMID 20566314)
- [Herbicides co-treated with the compound] results in increased expression of CYP2K6 mRNA (PMID 20566314)
- [Herbicides co-treated with the compound] affects the expression of CYTB mRNA (PMID 20566314)
- [Herbicides co-treated with the compound] results in increased expression of CYTB mRNA (PMID 20566314)
- [Herbicides co-treated with the compound co-treated with mecoprop co-treated with acetochlor co-treated with 2,4-Dichlorophenoxyacetic Acid] results in decreased expression of EEF2 mRNA (PMID 20566314)
- [Herbicides co-treated with the compound] results in decreased expression of EEF2 mRNA (PMID 20566314)
- [Herbicides co-treated with the compound] results in increased expression of EMC10 mRNA (PMID 20566314)
- [Herbicides co-treated with the compound] results in decreased expression of ENO1 mRNA (PMID 20566314)
- [Herbicides co-treated with the compound co-treated with mecoprop co-treated with acetochlor co-treated with 2,4-Dichlorophenoxyacetic Acid] results in decreased expression of F11 mRNA (PMID 20566314)
- [Herbicides co-treated with the compound co-treated with mecoprop co-treated with acetochlor co-treated with 2,4-Dichlorophenoxyacetic Acid] results in decreased expression of F2 mRNA (PMID 20566314)
- [Herbicides co-treated with the compound co-treated with mecoprop co-treated with acetochlor co-treated with 2,4-Dichlorophenoxyacetic Acid] results in decreased expression of FGA mRNA (PMID 20566314)
- [Herbicides co-treated with the compound] results in decreased expression of FGA mRNA (PMID 20566314)
- [Herbicides co-treated with the compound co-treated with mecoprop co-treated with acetochlor co-treated with 2,4-Dichlorophenoxyacetic Acid] results in decreased expression of FGB mRNA (PMID 20566314)
- [Herbicides co-treated with the compound co-treated with mecoprop co-treated with acetochlor co-treated with 2,4-Dichlorophenoxyacetic Acid] results in increased expression of FGB mRNA (PMID 20566314)
- [Herbicides co-treated with the compound] results in increased expression of FGB mRNA (PMID 20566314)
- [Herbicides co-treated with the compound co-treated with mecoprop co-treated with acetochlor co-treated with 2,4-Dichlorophenoxyacetic Acid] results in decreased expression of FGG mRNA (PMID 20566314)
- [Herbicides co-treated with the compound] results in decreased expression of FGG mRNA (PMID 20566314)
- [Herbicides co-treated with the compound co-treated with mecoprop co-treated with acetochlor co-treated with 2,4-Dichlorophenoxyacetic Acid] results in decreased expression of GAMT mRNA (PMID 20566314)
- [Herbicides co-treated with the compound] results in decreased expression of GSTT3 mRNA (PMID 20566314)
- [Herbicides co-treated with the compound] results in decreased expression of HAAO mRNA (PMID 20566314)
- [Herbicides co-treated with the compound co-treated with mecoprop co-treated with acetochlor co-treated with 2,4-Dichlorophenoxyacetic Acid] results in decreased expression of HABP2 mRNA (PMID 20566314)
- [Herbicides co-treated with the compound] results in decreased expression of HAL mRNA (PMID 20566314)
- [Herbicides co-treated with the compound] results in decreased expression of HARS1 mRNA (PMID 20566314)
- [Herbicides co-treated with the compound] results in decreased expression of HBA1 mRNA (PMID 20566314)
- [Herbicides co-treated with the compound] results in decreased expression of HBG2 mRNA (PMID 20566314)
- [Herbicides co-treated with the compound] results in decreased expression of HPD mRNA (PMID 20566314)
- [Herbicides co-treated with the compound co-treated with mecoprop co-treated with acetochlor co-treated with 2,4-Dichlorophenoxyacetic Acid] results in decreased expression of HS90B mRNA (PMID 20566314)
- [Herbicides co-treated with the compound co-treated with mecoprop co-treated with acetochlor co-treated with 2,4-Dichlorophenoxyacetic Acid] results in decreased expression of IGFALS mRNA (PMID 20566314)
- [Herbicides co-treated with the compound] results in decreased expression of ITGB1A mRNA (PMID 20566314)
- [Herbicides co-treated with the compound] results in decreased expression of ITIH3 mRNA (PMID 20566314)
- [Herbicides co-treated with the compound co-treated with mecoprop co-treated with acetochlor co-treated with 2,4-Dichlorophenoxyacetic Acid] results in increased expression of KLKB1 mRNA (PMID 20566314)
- [Herbicides co-treated with the compound co-treated with mecoprop co-treated with acetochlor co-treated with 2,4-Dichlorophenoxyacetic Acid] results in decreased expression of LECT2 mRNA (PMID 20566314)
- [Herbicides co-treated with the compound] results in decreased expression of LECT2 mRNA (PMID 20566314)
- [Herbicides co-treated with the compound co-treated with mecoprop co-treated with acetochlor co-treated with 2,4-Dichlorophenoxyacetic Acid] results in decreased expression of MAT1A mRNA (PMID 20566314)
- [Herbicides co-treated with the compound co-treated with mecoprop co-treated with acetochlor co-treated with 2,4-Dichlorophenoxyacetic Acid] results in decreased expression of MDH1 mRNA (PMID 20566314)
- [Herbicides co-treated with the compound] results in decreased expression of MFAP4 mRNA (PMID 20566314)
- [Herbicides co-treated with the compound co-treated with mecoprop co-treated with acetochlor co-treated with 2,4-Dichlorophenoxyacetic Acid] results in decreased expression of MID1IP1 mRNA (PMID 20566314)
- [Herbicides co-treated with the compound] results in decreased expression of MID1IP1 mRNA (PMID 20566314)
- [Herbicides co-treated with the compound co-treated with mecoprop co-treated with acetochlor co-treated with 2,4-Dichlorophenoxyacetic Acid] results in increased expression of MINPP1 mRNA (PMID 20566314)
- [Herbicides co-treated with the compound co-treated with mecoprop co-treated with acetochlor co-treated with 2,4-Dichlorophenoxyacetic Acid] results in increased expression of MIOX mRNA (PMID 20566314)
- [Herbicides co-treated with the compound] results in increased expression of MSMB mRNA (PMID 20566314)
- [Herbicides co-treated with the compound] results in decreased expression of MTHFD1 mRNA (PMID 20566314)
- [Herbicides co-treated with the compound] results in increased expression of NPSN mRNA (PMID 20566314)
- [Herbicides co-treated with the compound] results in decreased expression of OLR1 mRNA (PMID 20566314)
- [Herbicides co-treated with the compound] results in decreased expression of OTOGL mRNA (PMID 20566314)
- [Herbicides co-treated with the compound] results in increased expression of PDCD4 mRNA (PMID 20566314)
- [Herbicides co-treated with the compound co-treated with mecoprop co-treated with acetochlor co-treated with 2,4-Dichlorophenoxyacetic Acid] results in increased expression of PLG mRNA (PMID 20566314)
- [Herbicides co-treated with the compound co-treated with mecoprop co-treated with acetochlor co-treated with 2,4-Dichlorophenoxyacetic Acid] results in decreased expression of PRMT1 mRNA (PMID 20566314)
- [Herbicides co-treated with the compound] results in decreased expression of PRMT1 mRNA (PMID 20566314)
- [Herbicides co-treated with the compound] results in decreased expression of PSMB7 mRNA (PMID 20566314)
- [Herbicides co-treated with the compound] results in increased expression of PSMC6 mRNA (PMID 20566314)
- [Herbicides co-treated with the compound] results in decreased expression of RACK1 mRNA (PMID 20566314)
- [Herbicides co-treated with the compound] results in decreased expression of RBM25 mRNA (PMID 20566314)
- [Herbicides co-treated with the compound co-treated with mecoprop co-treated with acetochlor co-treated with 2,4-Dichlorophenoxyacetic Acid] results in increased expression of RPL10A mRNA (PMID 20566314)
- [Herbicides co-treated with the compound] results in decreased expression of RPL10L mRNA (PMID 20566314)
- [Herbicides co-treated with the compound] results in decreased expression of RPL11 mRNA (PMID 20566314)
- [Herbicides co-treated with the compound] results in decreased expression of RPL12 mRNA (PMID 20566314)
- [Herbicides co-treated with the compound] results in decreased expression of RPL15 mRNA (PMID 20566314)
- [Herbicides co-treated with the compound co-treated with mecoprop co-treated with acetochlor co-treated with 2,4-Dichlorophenoxyacetic Acid] results in decreased expression of RPL21 mRNA (PMID 20566314)
- [Herbicides co-treated with the compound co-treated with mecoprop co-treated with acetochlor co-treated with 2,4-Dichlorophenoxyacetic Acid] results in increased expression of RPL22 mRNA (PMID 20566314)
- [Herbicides co-treated with the compound co-treated with mecoprop co-treated with acetochlor co-treated with 2,4-Dichlorophenoxyacetic Acid] results in decreased expression of RPL27 mRNA (PMID 20566314)
- [Herbicides co-treated with the compound] results in increased expression of RPL27 mRNA (PMID 20566314)
- [Herbicides co-treated with the compound] results in increased expression of RPL28 mRNA (PMID 20566314)
- [Herbicides co-treated with the compound] results in increased expression of RPL32 mRNA (PMID 20566314)
- [Herbicides co-treated with the compound co-treated with mecoprop co-treated with acetochlor co-treated with 2,4-Dichlorophenoxyacetic Acid] results in increased expression of RPL35A mRNA (PMID 20566314)
- [Herbicides co-treated with the compound co-treated with mecoprop co-treated with acetochlor co-treated with 2,4-Dichlorophenoxyacetic Acid] results in decreased expression of RPL7 mRNA (PMID 20566314)
- [Herbicides co-treated with the compound co-treated with mecoprop co-treated with acetochlor co-treated with 2,4-Dichlorophenoxyacetic Acid] results in increased expression of RPL8 mRNA (PMID 20566314)
- [Herbicides co-treated with the compound] results in increased expression of RPLP2 mRNA (PMID 20566314)
- [Herbicides co-treated with the compound] results in increased expression of RPN2 mRNA (PMID 20566314)
- [Herbicides co-treated with the compound co-treated with mecoprop co-treated with acetochlor co-treated with 2,4-Dichlorophenoxyacetic Acid] results in increased expression of RPS11 mRNA (PMID 20566314)
- [Herbicides co-treated with the compound] results in increased expression of RPS16 mRNA (PMID 20566314)
- [Herbicides co-treated with the compound] results in decreased expression of RPS27 mRNA (PMID 20566314)
- [Herbicides co-treated with the compound co-treated with mecoprop co-treated with acetochlor co-treated with 2,4-Dichlorophenoxyacetic Acid] results in decreased expression of RPS5 mRNA (PMID 20566314)
- [Herbicides co-treated with the compound co-treated with mecoprop co-treated with acetochlor co-treated with 2,4-Dichlorophenoxyacetic Acid] results in decreased expression of RPS8A mRNA (PMID 20566314)
- [Herbicides co-treated with the compound] results in decreased expression of RS11 mRNA (PMID 20566314)
- [Herbicides co-treated with the compound] results in decreased expression of RS13 mRNA (PMID 20566314)
- [Herbicides co-treated with the compound co-treated with mecoprop co-treated with acetochlor co-treated with 2,4-Dichlorophenoxyacetic Acid] results in increased expression of RS2 mRNA (PMID 20566314)
- [Herbicides co-treated with the compound] results in decreased expression of RS25 mRNA (PMID 20566314)
- [Herbicides co-treated with the compound co-treated with mecoprop co-treated with acetochlor co-treated with 2,4-Dichlorophenoxyacetic Acid] results in decreased expression of RSSA mRNA (PMID 20566314)
- [Herbicides co-treated with the compound co-treated with mecoprop co-treated with acetochlor co-treated with 2,4-Dichlorophenoxyacetic Acid] results in decreased expression of SC5D mRNA (PMID 20566314)
- [Herbicides co-treated with the compound co-treated with mecoprop co-treated with acetochlor co-treated with 2,4-Dichlorophenoxyacetic Acid] results in increased expression of SERPINC1 mRNA (PMID 20566314)
- [Herbicides co-treated with the compound] results in decreased expression of SERPIND1 mRNA (PMID 20566314)
- [Herbicides co-treated with the compound] results in decreased expression of SERPINF2 mRNA (PMID 20566314)
- [Herbicides co-treated with the compound co-treated with mecoprop co-treated with acetochlor co-treated with 2,4-Dichlorophenoxyacetic Acid] results in increased expression of SERPING1 mRNA (PMID 20566314)
- [Herbicides co-treated with the compound] results in decreased expression of SERPING1 mRNA (PMID 20566314)
- [Herbicides co-treated with the compound co-treated with mecoprop co-treated with acetochlor co-treated with 2,4-Dichlorophenoxyacetic Acid] results in increased expression of SHMT2 mRNA (PMID 20566314)
- [Herbicides co-treated with the compound] results in decreased expression of SLC2A2 mRNA (PMID 20566314)
- [Herbicides co-treated with the compound co-treated with mecoprop co-treated with acetochlor co-treated with 2,4-Dichlorophenoxyacetic Acid] results in increased expression of TBT-BP1 mRNA (PMID 20566314)
- [Herbicides co-treated with the compound] results in increased expression of TF mRNA (PMID 20566314)
- [Herbicides co-treated with the compound] results in increased expression of TNFRSF14 mRNA (PMID 20566314)
- [Herbicides co-treated with the compound] results in increased expression of TOP1 mRNA (PMID 20566314)
- [Herbicides co-treated with the compound co-treated with mecoprop co-treated with acetochlor co-treated with 2,4-Dichlorophenoxyacetic Acid] results in decreased expression of TPT1 mRNA (PMID 20566314)
- [Herbicides co-treated with the compound co-treated with mecoprop co-treated with acetochlor co-treated with 2,4-Dichlorophenoxyacetic Acid] results in increased expression of TRMT12 mRNA (PMID 20566314)
- [Herbicides co-treated with the compound] results in decreased expression of TUSC3 mRNA (PMID 20566314)
- [Herbicides co-treated with the compound] results in decreased expression of UGP2 mRNA (PMID 20566314)
- [Herbicides co-treated with the compound] results in decreased expression of UOX mRNA (PMID 20566314)
- [Herbicides co-treated with the compound] results in increased expression of VTNB mRNA (PMID 20566314)

Compound: 1-aminomethylphosphonic acid (MeSH C036423)
